a holo-[hydroxymethylbilane synthase] (cpd45369) in ModelSEED biochemistry

formula C23H24N3O9R2S, charge -3; SMILES *[NH2+][C@@H](CSCc1[nH]c(Cc2[nH]cc(CCC(=O)[O-])c2CC(=O)[O-])c(CCC(=O)[O-])c1CC(=O)[O-])C(*)=O

MetaCyc Holo-Hydroxymethylbilane-Synthase

Formed in:
- H2O + a [hydroxymethylbilane synthase] ES4 intermediate <=> Hydroxymethylbilane + a holo-[hydroxymethylbilane synthase] (rxn60644)
Consumed in:
- Porphobilinogen + a holo-[hydroxymethylbilane synthase] <=> NH3 + a holo [hydroxymethylbilane synthase] ES intermediate (rxn58474)